CXCR1: innate immunity interactions
Curated in InnateDB. Organism: Homo sapiens.

- CXCL5 interacts with CXCR1 (physical association). biochemical, PMID 8702798; competition binding, T cell, PMID 9485196
- CXCL6 interacts with CXCR1 (physical association). competition binding, T cell, PMID 9485196
- CXCR1 interacts with APH1A (physical association). bioluminescence resonance energy transfer, epithelial cell, embryonic kidney cell line, PMID 24914212; coimmunoprecipitation, fibroblast, kidney, PMID 24914212
- CXCR1 interacts with PSEN1 (physical association). bioluminescence resonance energy transfer, epithelial cell, embryonic kidney cell line, PMID 24914212
- CXCR1 physically associates with CXCR1 (physical association). anti tag coimmunoprecipitation, epithelial cell, embryonic kidney cell line, PMID 15946947; fluorescent resonance energy transfer, epithelial cell, embryonic kidney cell line, PMID 15946947
- CXCR1 physically interacts with IL8 (physical interaction; IL8 dna). x-ray crystallography, PMID 10368283; affinity chromatography technology, PMID 10206993; biochemical, PMID 9725262; biochemical, PMID 9553055; biochemical, PMID 8550564; biochemical, PMID 9195914; competition binding, embryonic kidney cell line, PMID 8702798; competition binding, T cell, PMID 9485196; unspecified method, PMID 15133028
- CXCR2 interacts with CXCR1 (physical association). anti tag coimmunoprecipitation, epithelial cell, embryonic kidney cell line, PMID 15946947
- Complex of 3 interactors (physical association). experimental knowledge based, PMID 24914212
- Complex of 4 interactors (physical association). experimental knowledge based, PMID 24914212
- IL8 interacts with CXCR1 (physical association). competition binding, kidney cell line, PMID 8245475; competition binding, T cell, T-lymphocyte cell line, PMID 12628493; competition binding, kidney cell line, PMID 8662882; saturation binding, kidney, PMID 1840701; nuclear magnetic resonance, PMID 10368283
- IL8 interacts with CXCR1 (physical association; IL8 dna). competition binding, kidney cell line, PMID 8245475; competition binding, T cell, T-lymphocyte cell line, PMID 12628493; competition binding, kidney cell line, PMID 8662882; saturation binding, kidney, PMID 1840701; nuclear magnetic resonance, PMID 10368283
- LASP1 physically interacts with CXCR1 (physical interaction). pull down, PMID 20419088